MNXR200983: polynucleotide 5'-phosphatase

Reaction: a 5'-end 5'-phospho-2'-deoxyribonucleoside-DNA (MNXM1090612) + H2O (WATER) = a 5'-end dephospho-2'-deoxyribonucleoside-DNA (MNXM1090616) + phosphate (MNXM9)
Not balanced or not checked.
Compounds:
- a 5'-end 5'-phospho-2'-deoxyribonucleoside-DNA (MNXM1090612; rheaG:13180)
- H2O (WATER; mnx:WATER), H2O, charge 0, SMILES [H]O[H]
- a 5'-end dephospho-2'-deoxyribonucleoside-DNA (MNXM1090616; rheaG:13184)
- phosphate (MNXM9; chebi:43474), HO4P, charge -2, SMILES [H]OP(=O)([O-])[O-]
EC numbers: 3.1.3.33 (polynucleotide 5'-phosphatase)

The same reaction in each source database:
- Rhea 67776: a 5'-end 5'-phospho-2'-deoxyribonucleoside-DNA + H2O = a 5'-end dephospho-2'-deoxyribonucleoside-DNA + phosphate
